DOCK8: innate immunity interactions
Curated in InnateDB. Organism: Homo sapiens.

- STAT5B physically associates with DOCK8 gene (physical association; DOCK8 DNA). chromatin immunoprecipitation array, CD4-positive, alpha-beta T cell, peripheral blood, PMID 24497979